Reaction: All-trans-Retinyl palmitate + RPE65 <-> Enzyme-ligand complex (SABIO-RK)

Bos taurus: enzyme, RPE65 (Q28175). Source: A palmitoylation switch mechanism in the regulation of the visual cycle (PMID 15186777).
  - All-trans-Retinyl palmitate + RPE65 => Enzyme-ligand complex; tissue eye; concentration(all-trans-Retinyl palmitate) 0 to 7e-05 M, Kd(all-trans-Retinyl palmitate) 1.2e-06 M, concentration(RPE65) 3.7e-07 M